cell division inhibitor MinD (minD, PA3244)

Organism: Pseudomonas aeruginosa PAO1
Location: Cytoplasmic Membrane
General function: FtsZ-dependent cytokinesis, obsolete ATP catabolic process, barrier septum site selection
Specific function: ATPase activity

Gene Ontology
Function: ATPase activity
Process: FtsZ-dependent cytokinesis; obsolete ATP catabolic process; barrier septum site selection